A compound

[Properties]
Formula: C25H36O5
Exact mass: 416.2563
Mol weight: 416.5503

Name of this compound: 16alpha,17beta-Dihydroxyandrost-4-en-3-one dipropionate
KEGG compound C15289

[Cross-references]
PubChem: 17396286
ChEBI: 79791
NIKKAJI: J2.793.249E
